Deoxyepinephrine
Rattus norvegicus, Comparative Toxicogenomics Database, MeSH D003846

Effects on cell and tissue processes:
- Bupranolol inhibits the reaction [Deoxyepinephrine results in increased lipid catabolic process], in Adipocytes, White (PMID 10344530)
- CGP 20712A inhibits the reaction [Deoxyepinephrine results in increased lipid catabolic process], in Adipocytes, White (PMID 10344530)
- Deoxyepinephrine results in increased lipid catabolic process, in Adipocytes, White (PMID 10344530)
- ICI 118551 inhibits the reaction [Deoxyepinephrine results in increased lipid catabolic process], in Adipocytes, White (PMID 10344530)
